# MMP1
Class: enzyme
Family: M10: Matrix metallopeptidase
Genes: human MMP1; mouse Mmp1a; rat Mmp1

Ligands:
1. CGS-27023A (inhibitor, inhibition; pIC50 7.2; human; PMID 21514700)
2. apratastat (inhibitor, inhibition; pIC50 7.5; human; PMID 16426848)
3. batimastat (inhibitor, inhibition, non-selective; pKi 9.3; human)
4. batimastat (inhibitor, inhibition, non-selective; pIC50 9.0; human; PMID 12877590)
5. cipemastat (inhibitor, inhibition; pKi 8.5; human; PMID 11890658)
6. ilomastat (inhibitor, inhibition, non-selective; pIC50 9.2; human; PMID 35687819)
7. ilomastat (inhibitor, inhibition; pIC50 8.2; human; PMID 14684295)
8. marimastat (inhibitor, inhibition, non-selective; pIC50 8.3; human; PMID 9364582)